A compound

## Properties
  Formula: C28H29N2O12
  Exact mass: 585.172
  Mol weight: 585.5361

Name of this compound: SN38 glucuronide carboxylate form
KEGG compound C11375

## Cross-references
  PubChem: 13549
  ChEBI: 8991
  NIKKAJI: J2.774.245I
